EC 2.4.1.280: N,N'-diacetylchitobiose phosphorylase (BRENDA)
MetaCyc pathways: chitin derivatives degradation

Honda, Y.; Kitaoka, M.;, Hayashi, K. Reaction mechanism of chitobiose phosphorylase from Vibrio proteolyticus: identification of family 36 glycosyltransferase in Vibrio (2004), Biochem. J., 377, 225-232.
Organisms: Vibrio proteolyticus
Protein: chbP (Q76IQ9)
Natural substrates and products: N,N'-diacetylchitobiose + phosphate <=> N-acetyl-D-glucosamine + N-acetyl-alpha-D-glucosamine 1-phosphate; N,N'-diacetylchitobiose + phosphate <=> N-acetyl-D-glucosamine + N-acetyl-alpha-D-glucosamine 1-phosphate (product: inversion of the anomeric configuration)
Substrates and products: no substrates are N-acetylchitooligosaccharides; N-acetyl-alpha-D-glucosamine 1-phosphate + 4-methylumbelliferyl N-acetyl-beta-D-glucosaminide <=> 4-methylumbelliferyl N,N'-diacetylchitobioside + phosphate (reverse phosphorolysis, reaction at 20% the rate of N-acetyl-D-glucosamine); N-acetyl-alpha-D-glucosamine 1-phosphate + 4-nitrophenyl N-acetyl-beta-D-glucosaminide <=> 4-nitrophenyl N,N'-diacetylchitobioside + phosphate (reverse phosphorolysis, reaction at 10% the rate of N-acetyl-D-glucosamine); N-acetyl-D-glucosamine + N-acetyl-alpha-D-glucosamine 1-phosphate <=> N,N'-diacetylchitobiose + phosphate (reverse phosphorolysis reaction)
Metals and ions: no requirement for divalent cations
KM: 2 mM for N,N'-diacetylchitobiose (pH 7.0, 30°C)
Localisation: cytosol
Subunits: dimer (2 * 90000, SDS-PAGE)
Molecular weight: 90000 Da (2 * 90000, SDS-PAGE); 90360 Da (calculated from amino acid sequence); 150000 Da (gel filtration)
pH optimum: 7-7.7
Temperature optimum: 30 °C
pH stability: 7-8.1
Thermal stability: 35 °C (stable up to)
Cloning: expression in Escherichia coli
Names used: chbP

Park, J.K.; Keyhani, N.O.; Roseman, S. Chitin catabolism in the marine bacterium Vibrio furnissii. Identification, molecular cloning, and characterization of A N,N'-diacetylchitobiose phosphorylase (2000), J. Biol. Chem., 275, 33077-33083.
Organisms: Vibrio furnissii
Protein: chbP (Q9F8X1)
Natural substrates and products: N,N'-diacetylchitobiose + phosphate <=> N-acetyl-D-glucosamine + N-acetyl-alpha-D-glucosamine 1-phosphate; N,N'-diacetylchitobiose + phosphate <=> N-acetyl-D-glucosamine + N-acetyl-alpha-D-glucosamine 1-phosphate (product: inversion of the anomeric configuration)
Substrates and products: 4-nitrophenyl N,N'-diacetylchitobioside + phosphate <=> N-acetyl-alpha-D-glucosamine 1-phosphate + 4-nitrophenyl N-acetyl-D-glucosaminide (reaction at 8.5% the rate of N,N'-diacetylchitobiose); no substrates are N-acetylchitooligosaccharides, cellobiose, trehalose, lactose, maltose or sucrose; N-acetyl-alpha-D-glucosamine 1-phosphate + 4-nitrophenyl N-acetyl-beta-D-glucosaminide <=> 4-nitrophenyl N,N'-diacetylchitobioside + phosphate (reverse phosphorolysis, reaction at 36% the rate of N-acetyl-D-glucosamine); N-acetyl-D-glucosamine + N-acetyl-alpha-D-glucosamine 1-phosphate <=> N,N'-diacetylchitobiose + phosphate (reverse phosphorolysis reaction)
Metals and ions: no requirement for divalent cations
KM: 0.51 mM for phosphate (pH 7.0, 30°C); 0.58 mM for N,N'-diacetylchitobiose (pH 7.0, 30°C); 0.93 mM for N-acetyl-alpha-D-glucosamine 1-phosphate (pH 7.0, 30°C, reverse phosphorolysis reaction); 1 mM for N-acetyl-D-glucosamine (pH 7.0, 30°C, reverse phosphorolysis reaction)
Localisation: cytosol
Molecular weight: 89670 Da (calculated from amino acid sequence)
pH optimum: 6.5-7
Temperature optimum: 20-37 °C
Thermal stability: 4-37 °C (1 h stable); 50 °C (1 h 50% loss of activity); 70 °C (1 h compete inactivation)
Storage: -20°C or -80°C
Cloning: expression in Escherichia coli
Names used: chbP

Hidaka, M.; Honda, Y.; Kitaoka, M.; Nirasawa, S.; Hayashi, K.; Wakagi, T.; Shoun, H.; Fushinobu, S. Chitobiose phosphorylase from Vibrio proteolyticus, a member of glycosyl transferase family 36, has a clan GH-L-like (alpha/alpha)(6) barrel fold (2004), Structure, 12, 937-947.
Organisms: Vibrio proteolyticus
Protein: chbP (Q76IQ9)
Natural substrates and products: N,N'-diacetylchitobiose + phosphate <=> N-acetyl-D-glucosamine + N-acetyl-alpha-D-glucosamine 1-phosphate; N,N'-diacetylchitobiose + phosphate <=> N-acetyl-D-glucosamine + N-acetyl-alpha-D-glucosamine 1-phosphate (the enzymatic phosphorolysis of ChBP begins with the direct nucleophilic attack to the glycosidic bond with the aid of D492, which donates a proton to the glycosidic oxygen atom, and then proceeds through an oxocarbenium cation activated by ion-like transition state)
Localisation: cytosol
Crystal structure: crystals obtained at 4°C using the hanging-drop vapor interactions diffusion method by mixing 5 microl of a protein solution with 5 microl of a reservoir solution comprising 0.1 M HEPES Na-OH (pH 8.0), 0.17 M CaCl2, and 30%-40% (v/v) PEG400
Cloning: expression in Escherichia coli
Names used: chbP; chitobiose phosphorylase